MNXR172599: 6,7-dimethyl-8-ribityllumazine synthase

Reaction: Lumazine synthase + FMN = Enzyme-ligand complex
Not balanced or not checked.
EC numbers: 2.5.1.78 (6,7-dimethyl-8-ribityllumazine synthase)

The same reaction in each source database:
- SABIO-RK 14773: Riboflavin-5-phosphate + Lumazine synthase = Enzyme-ligand complex
